A biochemical reaction

[Equation]
Thymine + Reduced FMN + Oxygen + NADH <=> Methylureidoacrylate + H2O + FMN + NAD+ + H+

[Compounds]
  H2O (C00001, H2O)
  NAD+ (C00003, C21H28N7O14P2)
  NADH (C00004, C21H29N7O14P2)
  Oxygen (C00007, O2)
  FMN (C00061, C17H21N4O9P)
  H+ (C00080, H)
  Thymine (C00178, C5H6N2O2)
  Reduced FMN (C01847, C17H23N4O9P)
  Methylureidoacrylate (C20256, C5H8N2O3)

[Substrate-product pairs]
  Thymine / Methylureidoacrylate (RC03558)

The reaction described above: thymine,FMNH2:oxygen oxidoreductase (thymine hydroxylating, ring-opening)
KEGG reaction R12546

[Enzymes]
  pyrimidine oxygenase (EC 1.14.99.46)

[Comment]
  three-step reaction (see R12756+R12547+R12539)
